KRT18 (Homo sapiens): relations recorded in Comparative Toxicogenomics Database
This database curates links between chemicals and genes. Its gene-to-gene pairs are inferred by rule, often only because both genes are linked to the same chemical, so the cited papers may not show a direct effect.

KRT18 changes the state of ESR1 [PMID 20061804].
KRT18 controls expression of GSN [PMID 20061804].
KRT18 has its expression controlled by BMI1 [PMID 35288261]; BMP4 [PMID 30397335]; CCND1 [PMID 16954443]; CYP2E1 [PMID 17034788]; ESR1 [PMID 20884965, 35044086]; ESR2 [PMID 20884965]; INS [PMID 28628672]; NOG [PMID 27188386]; TGFB1 [PMID 35366062].
KRT18 has its state changed by CASP3; CES2 [PMID 11716702, 12171891, 15592324, 15754201, 16203781, 16271446]; CYP2A6 [PMID 11376561, 15754201, 18212800]; FLOT1 [PMID 22669515, 25895662]; FLOT2 [PMID 22669515, 25895662]; IFNA1 [PMID 15754201, 16568373]; IFNA13 [PMID 15754201, 16568373]; IFNG [PMID 15754201, 16568373]; TNFSF10 [PMID 11750847, 15754201].
KRT18 is affected by (S)-colchicine [PMID 11259854]; 17beta-estradiol [PMID 11179685, 19484750, 23019147, 32145629, 34719554, 35044086]; 17beta-hydroxy-17-methylestra-4,9,11-trien-3-one [PMID 17152098, 17541959]; 17beta-hydroxy-5alpha-androstan-3-one [PMID 29581250]; 2,3,7,8-tetrachlorodibenzodioxine [PMID 11179685, 17275934, 20959002, 23152189, 32109520, 33387578 and 1 more]; 3,3'-diindolylmethane [PMID 11179685]; 3-isobutyl-1-methyl-7H-xanthine [PMID 28628672]; 4-hydroxyphenyl retinamide [PMID 17387344]; 5-fluorouracil [PMID 15754201, 34151400]; 9-cis-retinoic acid [PMID 17034753]; Arsenic [PMID 11134558, 12773770, 25304211]; Bisphenol B [PMID 34186270]; CGP 52608 [PMID 28238834]; DDE [PMID 26186133]; DDT [PMID 26186133]; Docetaxel [PMID 16685278]; Lactic Acid [PMID 30851411]; PP2 [PMID 35044086]; S-(1,2-dichlorovinyl)-L-cysteine [PMID 35811015]; SB 203580 [PMID 22960429]; SU6656 [PMID 23527294]; Selenium [PMID 19244175]; U0126 [PMID 22960429]; acrolein [PMID 20015449, 32699268]; all-trans-4-oxoretinoic acid [PMID 17034753].
KRT18 is affected by all-trans-4-oxoretinol [PMID 17034753]; all-trans-retinoic acid [PMID 7201471, 16236135, 17034753, 17185354, 17387344, 20530235 and 5 more]; all-trans-retinol [PMID 17034753]; alpha-pinene [PMID 32699268]; aristolochic acid A [PMID 33212167]; azoxystrobin [PMID 33512557]; belinostat [PMID 26272509, 27188386]; benzo[a]pyrene [PMID 19770486, 20064835, 21467743, 22209252, 24464499, 26238291 and 5 more]; beta-carotene [PMID 17034753]; bis(2-ethylhexyl) phthalate [PMID 31163220]; bisphenol A [PMID 25181051, 27685785, 28628672, 30903817, 30951980, 32156529 and 5 more]; bufalin [PMID 23091618]; cadmium dichloride [PMID 12160620, 18804290, 23828170]; caffeine [PMID 31195006, 35688186]; calcitriol [PMID 26485663]; copper(II) sulfate [PMID 19549813]; coumarin [PMID 35688186]; cyclosporin A [PMID 34681664]; cylindrospermopsin [PMID 24921660]; deguelin [PMID 22986522]; deoxynivalenol [PMID 33890134]; dexamethasone [PMID 28628672]; dibenzo[a,l]pyrene [PMID 31255691]; dimethyl sulfoxide [PMID 35366062]; dorsomorphin [PMID 27188386].
KRT18 is affected by doxorubicin [PMID 29385562, 29803840]; entinostat [PMID 26272509, 27188386]; estramustine [PMID 16685278]; ethanol [PMID 20621659, 24146112]; flavone [PMID 14750173]; fulvestrant [PMID 31601247]; genistein [PMID 20884965]; griseofulvin [PMID 7504119, 10952237, 12388748]; heparin [PMID 15671997]; indometacin [PMID 28628672]; irinotecan [PMID 15754201]; ivermectin [PMID 32959892]; lipopolysaccharide [PMID 35811015]; mercury dibromide [PMID 26272509, 27188386]; methotrexate [PMID 24736981]; methylmercury chloride [PMID 23458150, 28001369]; microcystin-LR [PMID 22960429]; nevirapine [PMID 19152342]; nickel atom [PMID 24768652, 25583101]; ozone [PMID 32699268]; p-chloromercuribenzoic acid [PMID 26272509, 27188386]; paclitaxel [PMID 22907900]; panobinostat [PMID 26272509, 27188386]; paracetamol [PMID 21420995, 33387578]; perfluorooctanoic acid [PMID 35266797].
KRT18 is affected by phenylmercury acetate [PMID 26272509, 27188386]; picoxystrobin [PMID 33512557]; progesterone [PMID 17556502, 21795739, 23018184]; pyrimidifen [PMID 33512557]; quartz [PMID 27917503]; quercetin [PMID 14750173]; ribonucleotide; rotenone [PMID 33512557]; silicon dioxide [PMID 25895662, 27917503, 35288261]; silver molecular entity [PMID 29703973]; sodium arsenite [PMID 16507464, 17340120, 19524636, 20056578, 29361514]; sodium dodecyl sulfate [PMID 31734321]; sunitinib [PMID 31533062]; titanium dioxide [PMID 21439344]; triadimefon [PMID 26705709]; trichostatin A [PMID 24935251, 26272509, 27188386]; triclosan [PMID 34681664]; triphenyl phosphate [PMID 28934090]; valproic acid [PMID 15345369, 23179753, 23527032, 24383497, 24935251, 26272509 and 2 more]; vinorelbine [PMID 16685278]; volatile organic compound [PMID 32699268]; vorinostat [PMID 15754201].
KRT18 is in a complex with RORA.